Relations of Homo sapiens RGPD3 in PhosphoSitePlus, through Pathway Commons

RGPD3 has its phosphorylation controlled by CDK1 [PMID 18234856, 18452278, 18669648, 19276368, 19690332, 20562096 and 6 more].